Organism: Homo sapiens

Function
Multitasking protein that has dual roles in promoting cell proliferation and preventing apoptosis. Component of a chromosome passage protein complex (CPC) which is essential for chromosome alignment and segregation during mitosis and cytokinesis. Acts as an important regulator of the localization of this complex; directs CPC movement to different locations from the inner centromere during prometaphase to midbody during cytokinesis and participates in the organization of the center spindle by associating with polymerized microtubules. The complex with RAN plays a role in mitotic spindle formation by serving as a physical scaffold to help deliver the RAN effector molecule TPX2 to microtubules. May counteract a default induction of apoptosis in G2/M phase. The acetylated form represses STAT3 transactivation of target gene promoters. May play a role in neoplasia. Inhibitor of CASP3 and CASP7. Isoform 2 and isoform 3 do not appear to play vital roles in mitosis. Isoform 3 shows a marked reduction in its anti-apoptotic effects when compared with the displayed wild-type isoform.

Enzyme or complex: Survivin homodimer complex (Baculoviral IAP repeat-containing protein 5, BIRC5, UniProt O15392)